Reaction: glycyrrhizinate glucuronosylhydrolase
KEGG reaction R03906

[Equation]
Glycyrrhizinate + H2O <=> 1,2-beta-D-Glucuronosyl-D-glucuronate + Glycyrrhetinate

[Compounds]
* H2O (C00001, H2O)
* Glycyrrhetinate (C02283, C30H46O4)
* Glycyrrhizinate (C02284, C42H62O16)
* 1,2-beta-D-Glucuronosyl-D-glucuronate (C04354, C12H18O13)

[Substrate-product pairs]
* Glycyrrhetinate / Glycyrrhizinate (RC00049)
* Glycyrrhizinate / 1,2-beta-D-Glucuronosyl-D-glucuronate (RC00049)

[Enzymes]
* glycyrrhizin hydrolase (EC 3.2.1.128)

[Cross-references]
* RHEA: 17372
